Pathway figure: Bile acid synthesis in the liver
Paper: Bile acid receptors FXR and TGR5 signaling in fatty liver diseases and therapy. John Y. L. Chiang, et al. Am J Physiol Gastrointest Liver Physiol. 2020 Mar 1;318(3):G554-G573. PMC7099488, F1
Text mining of the figure suggests these Homo sapiens genes: CYP7A1, CH25H, CYP27A1, CYP46A1, CYP7B1, CYP39A1, CYP8B1, MICE, BAAT, GCA

Caption: Bile acid synthesis in the liver. The classic bile acid synthesis pathway is initiated by cholesterol 7α-hydroxylase (CYP7A1). Sterol 12α-hydroxylase (CYP8B1) is involved in synthesis of cholic acid (CA), and mitochondrial sterol 27-hydroxylase (CYP27A1) catalyzes steroid side-chain oxidation. CA and chenodeoxycholic acid (CDCA) are the two major primary bile acids synthesized in the human liver. Bile acid-CoA synthase (BACS) catalyzes the addition of a CoA group and then bile acid-CoA-to-amino acid transferase (BAAT) adds taurine (T) or glycine (G) to form T/G-conjugated bile acids for secretion in bile. The alternative bile acid synthesis pathway is initiated by hydroxylation of the steroid side chain, followed by steroid ring modifications. In the liver, cholesterol is hydroxylated by sterol 25-hydroxylase and CYP27A1 to form 25-hydroxycholesterol and 27-hydroxycholesterol [also named 25(R)-26-hydroxycholesterol], respectively, which are then hydroxylated at the 7α-position by oxysterol 7α-hydroxylase (CYP7B1). CYP27A1 and CYP7B1 are widely expressed in macrophages, adrenal glands, and other tissues. In the brain, sterol 24-hydroxylase (CYP46A1) converts cholesterol to 24-hydroxycholesterol, which is 7α-hydroxylated by sterol 7α-hydroxylase (CYP39A1) in the liver. In mice, CDCA is converted to α-muricholic acid (MCA) and β-MCA by Cyp2c70.
